Recon 2: Pyruvate metabolism
Organism: Homo sapiens
32 reactions and 40 genes.

1. acetyl-CoA hydrolase, EC 3.1.2.1
   H2O + Acetyl-CoA → H+ + CoA + acetate  (cytosol)
   Genes: ACOT12
   Evidence: PMID 16951743, 16951744, 6109001
   Note: NCD. measured in rat brain; 78.7 % identical enzyme cloned from human liver cDNA

2. acetone monooxygenase
   O2 + H+ + NADPH + Acetone → H2O + NADP+ + hydroxyacetone  (cytosol)
   Genes: CYP2E1
   Evidence: PMID 1537826, 16037240, 8853285
   Note: stoichiometry described in Thornalley PJ. Gen Pharmacol. 1996 Jun;27(4):565-73. PMID: 8853285 NCD

3. acetol monooxygenase
   O2 + H+ + NADPH + hydroxyacetone → 2 H2O + NADP+ + methylglyoxal  (cytosol)
   Genes: CYP2E1
   Evidence: PMID 1537826, 16037240, 8853285
   Note: stoichiometry described in Thornalley PJ. Gen Pharmacol. 1996 Jun;27(4):565-73. PMID: 8853285 NCD

4. aldose reductase (methylglyoxal), EC 1.1.1.21
   H+ + NADPH + methylglyoxal → NADP+ + hydroxyacetone  (cytosol)
   Genes: (AKR1A1) or (AKR7A2) or (AKR1A1) or (AKR1B1)
   Evidence: PMID 12071861, 1537826, 9823300

5. aldose reductase (acetol), EC 1.1.1.21
   H+ + NADPH + hydroxyacetone → NADP+ + (S)-propane-1,2-diol  (cytosol)
   Genes: (AKR1A1) or (AKR7A2) or (AKR1A1) or (AKR1B1)
   Evidence: PMID 12071861, 1537826, 9823300

6. alcohol dehydrogenase (L-1,2-propanediol), EC 1.1.1.1
   NAD+ + (S)-propane-1,2-diol → H+ + NADH + (S)-lactaldehyde  (cytosol)
   Genes: (ADH6) or (ADH1B) or (ADH1B and ADH1A) or (ADH5) or (ADH1C) or (PTGR3) or (ADHFE1) or (ADH4) or (ADH1A) or (ADH1C and ADH1A) or (PTGR3) or (ADH1B and ADH1C) or (ADH7)
   Evidence: PMID 15987839, 2296157

7. alcohol dehydrogenase (L-lactaldehyde), EC 1.2.1.49
   NAD+ + (S)-lactaldehyde → H+ + NADH + methylglyoxal  (cytosol)
   Genes: (ADH1C) or (ADHFE1) or (ADH1C and ADH1A) or (ADH4) or (ADH6) or (PTGR3) or (ADH1B and ADH1A) or (ADH5) or (ADH1A) or (ADH1B) or (PTGR3) or (ADH7) or (ADH1B and ADH1C)
   Evidence: PMID 15987839, 2296157

8. D-Lactaldehyde:NAD+ 1-oxidoreductase, EC 1.1.1.21
   H+ + NADH + methylglyoxal → NAD+ + (R)-lactaldehyde  (cytosol)
   Genes: AKR7A2
   Evidence: PMID 12071861, 9823300

9. alcohol dehydrogenase (D-lactaldehyde), EC 1.1.1.78
   NAD+ + (R)-lactaldehyde → H+ + NADH + methylglyoxal  (cytosol)
   Genes: (ADH1C) or (ADHFE1) or (ADH1C and ADH1A) or (ADH4) or (ADH6) or (PTGR3) or (ADH1B and ADH1A) or (ADH5) or (ADH1A) or (ADH1B) or (PTGR3) or (ADH7) or (ADH1B and ADH1C)
   Evidence: PMID 15987839, 2296157

10. lactoylglutathione lyase, EC 4.4.1.5
   methylglyoxal + Reduced glutathione → (R)-S-lactoylglutathionate(1-)  (cytosol)
   Genes: GLO1
   Evidence: PMID 7684374, 8449929

11. hydroxyacylglutathione hydrolase, EC 3.1.2.6
   H2O + (R)-S-lactoylglutathionate(1-) → H+ + Reduced glutathione + (R)-lactate  (cytosol)
   Genes: (HAGH) or (HAGHL) or (HAGHL)
   Evidence: PMID 15117945, 8550579

12. D-Lactaldehyde:NAD+ oxidoreductase (glutathione-formylating), EC 1.1.1.1
   NAD+ + (R)-lactaldehyde + Reduced glutathione ⇌ H+ + NADH + (R)-S-lactoylglutathionate(1-)  (cytosol)
   Genes: ADH5
   Note: EC 1.2.1.1 NCD

13. D-lactate dehydrogenase, EC 1.1.1.28
   NAD+ + (R)-lactate ⇌ H+ + pyruvate + NADH  (cytosol)
   Genes: (LDHD) or (LDHD)
   Evidence: PMID 11955284, 12127981
   Note: See also LDL_L. D-lactate metabolism measured in rat mitochondria; probably depend on D-LDH activity in matrix plus transport activity across mitochondrial membrane; putative human D-LDH cloned ; D-lactate formed in nanomolar concentrations via the methylglyoxal pathway; D- -hydroxy acid dehydrogenase (EC 1.1.99.6)

14. 2-Oxopropanal:NADP+ oxidoreductase Pyruvate metabolism EC:1.2.1.49
   H2O + NADP+ + methylglyoxal ⇌ 2 H+ + pyruvate + NADPH  (cytosol)
   Evidence: PMID 20958, 4383524, 4391087, 6014, 7107625, 7107626, 7144586, 7763257, 7993370
   Note: IT added 2 protons (are there really 2 protons produced?)

15. lactaldehyde dehydrogenase, EC 1.2.1.21
   H2O + NAD+ + (R)-lactaldehyde → 2 H+ + NADH + (R)-lactate  (cytosol)
   Genes: (ALDH3A1) or (ALDH9A1) or (ALDH1A2) or (ALDH3A2) or (ALDH3B2) or (ALDH1A2) or (ALDH3B1) or (ALDH1A1) or (ALDH1A2) or (ALDH7A1) or (ALDH1A3)
   Evidence: PMID 15987839, 2296157, 6487654
   Note: JLR- added irreversible form of LCAD

16. Propane-1,2-diol:NAD+ 1-oxidoreductase, EC 1.1.1.21
   H+ + NADH + (R)-lactaldehyde → NAD+ + (R)-propane-1,2-diol  (cytosol)
   Genes: AKR7A2
   Evidence: PMID 12071861, 9823300

17. alcohol dehydrogenase (D-1,2-propanediol), EC 1.1.1.1
   NAD+ + (R)-propane-1,2-diol → H+ + NADH + (R)-lactaldehyde  (cytosol)
   Genes: (ADH4) or (PTGR3) or (ADH1B) or (ADH5) or (ADH7) or (ADH1B and ADH1A) or (ADH1A) or (ADH6) or (ADHFE1) or (ADH1B and ADH1C) or (ADH1C and ADH1A) or (PTGR3) or (ADH1C)
   Evidence: PMID 15987839, 2296157

18. Propane-1,2-diol:NADP+ 1-oxidoreductase, EC 1.1.1.21
   H+ + NADPH + (R)-lactaldehyde → NADP+ + (R)-propane-1,2-diol  (cytosol)
   Genes: (AKR7A2) or (AKR1B1) or (AKR1A1) or (AKR1A1)
   Evidence: PMID 12071861, 1537826, 9823300

19. lactaldehyde dehydrogenase, EC 1.2.1.21
   H2O + NAD+ + (S)-lactaldehyde → 2 H+ + NADH + (S)-lactate  (cytosol)
   Genes: (ALDH3A1) or (ALDH9A1) or (ALDH1A2) or (ALDH3A2) or (ALDH3B2) or (ALDH1A2) or (ALDH3B1) or (ALDH1A1) or (ALDH1A2) or (ALDH7A1) or (ALDH1A3)
   Evidence: PMID 15987839, 2296157, 6487654
   Note: JLR- added irreversible form of LCAD

20. L-Lactate dehydrogenase, cytosolic/mitochondrial
   2 Ferricytochrome c [mitochondrion] + (S)-lactate [cytosol] → 2 H+ [cytosol] + pyruvate [cytosol] + 2 Ferrocytochrome C [mitochondrion]
   Genes: CYB5D1
   Evidence: PMID 18831974
   Note: NCD/TDV. This reaction exists in yeast, but no evidence could be found this exists in humans. However, there may be intramitochondrial lactate dehydrogenase and lactate transport into mitochondria

21. hydroxyacylglutathione hydrolase, mitochondrial, EC 3.1.2.6
   H2O + (R)-S-lactoylglutathionate(1-) → H+ + (R)-lactate + Reduced glutathione  (mitochondrion)
   Genes: HAGH
   Evidence: PMID 15117945, 8550579

22. lactaldehyde dehydrogenase, mitochondrial, EC 1.2.1.3
   H2O + NAD+ + (R)-lactaldehyde → 2 H+ + NADH + (R)-lactate  (mitochondrion)
   Genes: (ALDH6A1) or (ALDH5A1) or (ALDH4A1) or (ALDH18A1) or (ALDH2) or (ALDH5A1) or (ALDH1B1) or (ALDH4A1)
   Evidence: PMID 15987839, 2296157, 6487654
   Note: JLR- added irreversible form of LCAD added rxn for D-lac - NCD

23. lactaldehyde dehydrogenase, mitochondrial, EC 1.2.1.3
   H2O + NAD+ + (S)-lactaldehyde → 2 H+ + NADH + (S)-lactate  (mitochondrion)
   Genes: (ALDH6A1) or (ALDH5A1) or (ALDH4A1) or (ALDH18A1) or (ALDH2) or (ALDH5A1) or (ALDH1B1) or (ALDH4A1)
   Evidence: PMID 15987839, 2296157, 6487654

24. L-lactate dehydrogenase, EC 1.1.1.27
   NAD+ + (S)-lactate ⇌ H+ + NADH + pyruvate  (mitochondrion)
   Genes: (LDHA) or (LDHB) or (LDHD)
   Evidence: PMID 15987839, 9927705
   Note: This follows the convention of L-LACtm Also see LDL_D.

25. pyruvate carboxylase, EC 6.4.1.1
   pyruvate + ATP + Bicarbonate → H+ + ADP + phosphate + Oxaloacetate  (mitochondrion)
   Genes: (PC) or (PC)
   Evidence: PMID 6548474
   Note: TV Metabolism at a glance

26. malic enzyme (NAD), mitochondrial, EC 1.1.1.40
   NAD+ + (S)-malate(2-) → CO2 + NADH + pyruvate  (mitochondrion)
   Genes: ME2

27. malic enzyme (NADP), EC 1.1.1.40
   NADP+ + (S)-malate(2-) → pyruvate + NADPH + CO2  (cytosol)
   Genes: ME1
   Evidence: PMID 1993674

28. malic enzyme (NADP), mitochondrial, EC 1.1.1.40
   NADP+ + (S)-malate(2-) → NADPH + CO2 + pyruvate  (mitochondrion)
   Genes: (ME2) or (ME3)
   Evidence: PMID 1993674

29. methylglyoxal synthase, EC 4.2.3.3
   Dihydroxyacetone phosphate → phosphate + methylglyoxal  (cytosol)
   Evidence: PMID 1537826, 16037240, 8853285
   Note: Previously EC 4.2.99.11 this rxn represents the enzymatic conversion or non-enzymatic fragmentation of dhap to mthgxl - NCD

30. methyglyoxylate synthase 2 (from g3p), EC 4.2.3.3
   Glyceraldehyde 3-phosphate → phosphate + methylglyoxal  (cytosol)
   Evidence: PMID 1537826, 16037240, 8853285
   Note: this rxn also represents the enzymatic conversion or non-enzymatic fragmentation of g3p to mthgxl - NCD

31. Acetyl-CoA hydrolase Pyruvate metabolism EC:3.1.2.1
   H2O + Acetyl-CoA → H+ + CoA + acetate  (mitochondrion)
   Genes: ACOT12
   Evidence: PMID 11322891, 12545200, 16951743, 34392, 6151837, 7696329

32. Transport reaction
   dUMP [mitochondrion] → dUMP [cytosol]
   Evidence: PMID 12657464, 14519855, 16194150